Pathway: 1-deoxy-D-xylulose 5-phosphate biosynthesis
Organism: Oleidesulfovibrio alaskensis (strain ATCC BAA-1058 / DSM 17464 / G20) (Desulfovibrio alaskensis)

Class: Metabolic intermediate biosynthesis

Sub-pathway: 1-deoxy-D-xylulose 5-phosphate from D-glyceraldehyde 3-phosphate and pyruvate
Step 1 of 1: 1-deoxy-D-xylulose-5-phosphate synthase, gene dxs (Dde_2200), UniProt Q30Z99, EC 2.2.1.7
  D-glyceraldehyde 3-phosphate + pyruvate + H(+) = 1-deoxy-D-xylulose 5-phosphate + CO2 [RHEA:12605]
  Cofactors: Mg(2+), thiamine diphosphate
  Function: Catalyzes the acyloin condensation reaction between C atoms 2 and 3 of pyruvate and glyceraldehyde 3-phosphate to yield 1-deoxy-D-xylulose-5-phosphate (DXP).
  Evidence for the pathway: by sequence model
